hda-beta clamp complex
Organism: Escherichia coli K-12
Complex Portal accession: CPX-1954
Also called: Hda-beta-clamp complex; dpo3b-hda complex
Assembly: Heterooctamer

Functions to regulate the level of hda made available for the regulatory inactivation of dnaA (RIDA), which is is one of the major control mechanisms of DNA replication licensing.

Properties: Two pairs of hda homodimers sandwich between two beta-clamp rings to form an octamer that is stabilized by three discrete interfaces. hda dimerizes in a tail-to-tail manner, which blocks the active site arginine finger of each hda protein.

Gene Ontology: Hda-beta clamp complex (GO:1990085); negative regulation of DNA-dependent DNA replication initiation (GO:0032297)

Components:
1. dnaN (Beta sliding clamp, UniProt P0A988), 4 copies
2. hda (DnaA regulatory inactivator Hda, UniProt P69931), 4 copies

Evidence: physical interaction evidence used in manual assertion (ECO:0000353); intact:EBI-6597627
References: PMID 15150238, PMID 28168278